MNXR191585: 1-acylglycerophosphocholine O-acyltransferase

Reaction: hexadecanoyl-CoA (MNXM1106160) + 1-hexadecanoyl-sn-glycero-3-phosphocholine (MNXM1107742) = 1,2-dihexadecanoyl-sn-glycero-3-phosphocholine (MNXM32122) + CoA (MNXM727276)
Mass and charge balanced.
Compounds:
- hexadecanoyl-CoA (MNXM1106160; chebi:57379), C37H62N7O17P3S, charge -4, SMILES CCCCCCCCCCCCCCCC(=O)SCCNC(=O)CCNC(=O)[C@H](O)C(C)(C)COP(=O)([O-])OP(=O)([O-])OC[C@H]1O[C@@H](N2C=NC3=C2N=CN=C3N)[C@H](O)[C@@H]1OP(=O)([O-])[O-]
- 1-hexadecanoyl-sn-glycero-3-phosphocholine (MNXM1107742; chebi:72998), C24H50NO7P, charge 0, SMILES CCCCCCCCCCCCCCCC(=O)OC[C@@H](O)COP(=O)([O-])OCC[N+](C)(C)C
- 1,2-dihexadecanoyl-sn-glycero-3-phosphocholine (MNXM32122; chebi:72999), C40H80NO8P, charge 0, SMILES CCCCCCCCCCCCCCCC(=O)OC[C@H](COP(=O)([O-])OCC[N+](C)(C)C)OC(=O)CCCCCCCCCCCCCCC
- CoA (MNXM727276; chebi:57287), C21H32N7O16P3S, charge -4, SMILES CC(C)(COP(=O)([O-])OP(=O)([O-])OC[C@H]1O[C@@H](N2C=NC3=C2N=CN=C3N)[C@H](O)[C@@H]1OP(=O)([O-])[O-])[C@@H](O)C(=O)NCCC(=O)NCCS
EC numbers: 2.3.1.23 (1-acylglycerophosphocholine O-acyltransferase)

The same reaction in each source database:
- MetaCyc RXN-15066: palmitoyl-CoA + 1-palmitoyl-sn-glycero-3-phosphocholine <=> 1,2-dipalmitoyl-sn-glycero-3-phosphocholine + coenzyme A
- Rhea 35983: 1-hexadecanoyl-sn-glycero-3-phosphocholine + hexadecanoyl-CoA = 1,2-dihexadecanoyl-sn-glycero-3-phosphocholine + CoA
- ModelSEED rxn46894: Palmitoyl-CoA + 1-Palmitoylglycerophosphocholine = CoA + 1,2-dihexadecanoyl-sn-glycero-3-phosphocholine
